Possible Drosophila melanogaster genes, matched automatically to the figure's text: Mer, kibra, crb, cr-b, ft, ds, cp, jub, Schip1, wts, sav, hpo, yki, tsr, CycE, Diap1, sd

Caption: Overview of the Hippo signaling pathway in Drosophila. Key steps of Hippo signaling. () Membrane proteins Ft and Crb regulate junctional localization of Dachs and Ex-Mer-Kibra, respectively. () Ex-Mer-Kibra function together to activate the Hippo kinase cascade. Mer and Kibra can form a complex at cell junction (Junctional complex) and at apical medial region (Medial complex). Ex binds to Schip1 which then promotes Tao-1 kinase activity for Hpo phosphorylation. () Hpo-Wts core kinase cascade. Activated Wts phosphorylates Yki to block its nuclear entry. F-actin formation and Yki activation are negatively regulated by capping proteins (Cp) and Tsr/cofilin. () When Wts is inactive, Yki induces target gene expression to promote cell proliferation and cell survival.
Paper: Upstream paths for Hippo signaling in Drosophila organ development. Kwang-Wook Choi. BMB Rep. 2018 Mar;51(3):134-142. PMC5882220, F2
Pathway figure: Hippo signaling pathway in Drosophila
